RAB6A: pathway-derived functional interactions
Reactome functional interaction network. Organism: Homo sapiens.

RAB6A acts on [activation] NOTCH1.
RAB6A acts on and is inhibited (-) by [activation, inhibition] SEL1L.
RAB6A is acted on by [activation] RAB18, RAB3GAP1, RAB3GAP2, RAB43.
RAB6A is acted on by [catalysis, same complex, shared input] RGP1, RIC1.
RAB6A is functionally linked, without direction, to [same complex, shared input] ACTR10, ACTR1A, ARFRP1, ARL1, BICD1, CAPZA1, CAPZA2, CAPZA3, CAPZB, COG1, COG2, COG3, COG4, COG5, COG6, COG7, COG8, DCTN1, DCTN2, DCTN3, DCTN4, DCTN5, DCTN6, DYNC1H1, DYNC1I1, DYNC1I2, DYNC1LI1, DYNC1LI2, DYNLL1, DYNLL2, GALNT1, GALNT2, GCC1, GCC2, GOLGA1, GOLGA4, RABGAP1, STX16, STX6, SYS1, TMF1, VAMP4, VPS51, VPS52, VPS53, VPS54, VTI1A.
RAB6A is functionally linked, without direction, to [same complex] CHM, CHML, GDI1, GDI2.
RAB6A is functionally linked, without direction, to [same reaction] ATP2A1, ATP2A2, ATP2A3.
RAB6A is functionally linked, without direction, to [shared input] PAFAH1B1.